Pathway figure: Complex I mutations
Paper: Multifaceted Roles of Mitochondrial Components and Metabolites in Metabolic Diseases and Cancer. Jean Nakhle, et al. Int J Mol Sci. 2020 Jun;21(12):4405. PMC7352686, F2

Caption: Effects of complex I mutations. (1) As a result of complete loss of complex I, NADH inhibits the TCA cycle enzyme α-ketoglutarate dehydrogenase (αKGDH). This increases α-ketoglutarate levels and results in HIF1α inhibition. (2–4) Complex I mutations increase reactive oxygen species (ROS) production. (2) ROS activate pyruvate dehydrogenase kinase (PDK2), which inhibits pyruvate dehydrogenase (PDH). Pyruvate accumulation activates HIF1α. (3) ROS activate the phosphatidylinositol 3-kinase (PI3K)/protein kinase B (AKT)/hypoxia-inducible factor 1 alpha (HIF1α) signaling pathway. (4) Mitochondrial ROS activate the NADPH oxidase, which produces cytoplasmic superoxide. ROS lead to genomic instability via double-strand breaks (DSBs) and activate the cellular anti-oxidant responses.
